Reaction: CTP + H(+) + a 2,3,4-saturated 1,2-diacyl-sn-glycerol 3-phosphate = diphosphate + a CDP-2,3,4-saturated-diacylglycerol
Mass and charge balanced.
Compounds:
- CTP (MNXM1103718; chebi:37563), C9H12N3O14P3, charge -4, SMILES NC1=NC(=O)N([C@@H]2O[C@H](COP(=O)([O-])OP(=O)([O-])OP(=O)([O-])[O-])[C@@H](O)[C@H]2O)C=C1
- H(+) (MNXM1; mnx:PROTON), H, charge 1, SMILES [H+]
- a 2,3,4-saturated 1,2-diacyl-sn-glycerol 3-phosphate (MNXM729309; metacycM:2-3-4-Saturated-L-Phosphatidates), C11H17O8P*2, charge -2, SMILES [*]CCCC(=O)OC[C@H](COP(=O)([O-])[O-])OC(=O)CCC[*]
- diphosphate (MNXM11; chebi:33019), HO7P2, charge -3, SMILES [H]OP(=O)([O-])OP(=O)([O-])[O-]
- a CDP-2,3,4-saturated-diacylglycerol (MNXM731205; metacycM:CDP-2-3-4-Saturated-Diacylglycerols), C20H29N3O15P2*2, charge -2, SMILES [*]CCCC(=O)OC[C@H](COP(=O)([O-])OP(=O)([O-])OC[C@H]1O[C@@H](N2C=CC(N)=NC2=O)[C@H](O)[C@@H]1O)OC(=O)CCC[*]

The same reaction in each source database:
- MetaCyc: CTP + a 2,3,4-saturated 1,2-diacyl-sn-glycerol 3-phosphate + H+ => diphosphate + a CDP-2,3,4-saturated-diacylglycerol

Names: phosphatidate cytidylyltransferase
EC numbers: 2.7.7.41 (phosphatidate cytidylyltransferase)
Source identifiers: MetaCyc RXN0-5515
MetaNetX MNXR123276
